MAPK13
quail, PhosphoSitePlus kinase-substrate dataset

Notation: residue and position, then seven residues on each side, with modifiable residues in lower case

Substrates (1):
- MAFA: T57 LSSTPLStPCSSVPS (in vivo and in vitro, human kinase); T113 NPEALNLtPEDAVEA in Maf_N (in vivo and in vitro, human kinase); S272 RGFPRETsPPAAPKT (in vivo and in vitro, human kinase)
